Regulon: YvbA regulon
Organism: Bacillus subtilis 168
Source: DBTBS 4.1
Positions: relative to the transcription start
None
Factor type: ArsR/SmtB family
Consensus sequence: TNNAAAT

Activated targets (1):
Operon yusMLKJ
  - yusL: SigA promoter, Gonzalez-Pastor JE, et al. (2003): RG DB

Repressed targets (2):
Operon sdpRI
  - yvbA: SigA promoter, site GGGTTGTTTTTAAAAAAATTCAAGTTATAATGAAAATAATACATTTATACAAATATCTAAATGTCTAAATGTTTTT at -37:+39, Gonzalez-Pastor JE, et al. (2003): RG; Ellermeier CD, et al. (2006): RG DB GS FT
  - yvaZ
